PIFs integrate light and hormone signaling pathways to modulate growth in Arabidopsis.(A, left) PIF1 has an exclusive role in regulating seed germination by directly activating RGA and GAI expression that inhibit GA signaling
Expanding Roles of PIFs in Signal Integration from Multiple Processes. Inyup Paik, et al. Mol Plant. ;10(8):1035-1046. PMC5551451, F3

PIFs integrate light and hormone signaling pathways to modulate growth in Arabidopsis.(A, left) PIF1 has an exclusive role in regulating seed germination by directly activating RGA and GAI expression that inhibit GA signaling. PIF1 also inhibits GA biosynthesis indirectly by activating SOM expression, resulting in inhibition of seed germination in the dark. Light-induced degradation of PIF1 promotes seed germination. (Right) PIFs physically interact with DELLA proteins and this interaction results in inhibition of DNA binding activities of PIFs. DELLA proteins also induce degradation of PIFs in darkness and inhibit subsequent growth. (B, left) PIF4 interacts with BZR1 and regulates growth in response to BR and light signal. BIN2 phosphorylates PIF3 and PIF4 independent of light and promotes their degradation in darkness. However, COP1/SPA1 interact with PIF3 and prevent BIN2-mediated phosphorylation and degradation in the dark. (Right) PIF4 and PIF5 directly activate BR biosynthetic pathway genes to promote growth. (C, left) PIF4 forms a complex with ARF6 and promotes growth in response to light and auxin signaling. (Middle) In response to high ambient temperature and shade conditions, PIF4/PIF5/PIF7 promote auxin biosynthesis to promote cell elongation. (Right) PIF4/PIF5 and possibly other PIFs also activate the expression of auxin receptor AFB5 in response to low PAR shade conditions to promote auxin signaling and subsequent growth. (D, left) PIF1 directly activates the expression of the ABA signaling components (ABI3 and ABI5). PIF1 also interacts with ABI3 and the PIF1-ABI3 complex directly inhibits the expression of SOM, which in turn inhibits GA biosynthesis to suppress seed germination. (Right) PIF1 and possibly other PIFs directly interact with group A bZIP proteins (e.g., ABI5). This interaction regulates the DNA binding specificity and target gene selection of PIF1 and possibly other PIFs. (E, left) Ethylene signaling factor, EIN3 directly activates the expression of PIF3, which in turn binds to DNA along with EIN3 to regulate ethylene signaling as well as chlorophyll biosynthesis and growth. (Right) Overexpression of PIF5 activates the expression of ACC Synthase (ACS) genes, which results in increased ethylene biosynthesis and signaling to modulate growth.

Possible Homo sapiens genes, matched automatically to the figure's text: ABI3, PIF1, GRHL3, PRH1, NR1I2, JTB, PLA2G15, ACSS2, ACCS
